Organism: Clostridium kluyveri (strain NBRC 12016)

Sub-pathway: 1-deoxy-D-xylulose 5-phosphate from D-glyceraldehyde 3-phosphate and pyruvate
Step 1 of 1: 1-deoxy-D-xylulose-5-phosphate synthase, gene dxs (CKR_1128), UniProt B9E104, EC 2.2.1.7
  D-glyceraldehyde 3-phosphate + pyruvate + H(+) = 1-deoxy-D-xylulose 5-phosphate + CO2 [RHEA:12605]
  Cofactors: Mg(2+), thiamine diphosphate
  Evidence for the pathway: by sequence model

Pathway: 1-deoxy-D-xylulose 5-phosphate biosynthesis (metabolic intermediate biosynthesis) in Clostridium kluyveri (strain NBRC 12016).
